3-formyl-4-hydroxybenzoate (cpd35766) in ModelSEED biochemistry

formula C8H5O4, charge -1, mass 165.125; SMILES O=Cc1cc(C(=O)[O-])ccc1O; InChIKey NXZBZWZORYEIJL-UHFFFAOYSA-M

Synonyms: 3-formyl-4-hydroxybenzoic acid

MetaCyc CPD-18292

Formed in:
- Acceptor + 4-hydroxy-3-(hydroxymethyl)-benzoate <=> Donor-H2 + 3-formyl-4-hydroxybenzoate (rxn46631)
Consumed in:
- H2O + NAD + 3-formyl-4-hydroxybenzoate => NADH + 2 H+ + 4-hydroxyisophthalate (rxn44529)